Reaction: ATP + Coenzyme A + Salicylate <-> Diphosphate + AMP + Salicyl-CoA (SABIO-RK)

Homo sapiens: butyrate---CoA ligase (EC 6.2.1.2). Source: Characterization of the CoA ligases of human liver mitochondria catalyzing the activation of short- and medium-chain fatty acids and xenobiotic carboxylic acids (PMID 10434065).
  Salicylate + Coenzyme A + ATP => AMP + Salicyl-CoA + Diphosphate; tissue liver; pH 8, 30 °C; Vmax 0 to 1.667e-09 mol s^-1 g^-1, concentration(Coenzyme A) 0.00025 M, concentration(ATP) 0.003 M, Km(Salicylate) 2.5e-05 ± 1.1e-05 M, Vmax/Km(Salicylate) 0 to 6.667e-05 l g^-1 s^-1
Homo sapiens: butyrate---CoA ligase (EC 6.2.1.2), ACSM2B (Q68CK6). Source: Characterization of the CoA ligases of human liver mitochondria catalyzing the activation of short- and medium-chain fatty acids and xenobiotic carboxylic acids (PMID 10434065).
  Coenzyme A + ATP + Salicylate => Salicyl-CoA + AMP + Diphosphate; tissue liver; pH 8, 30 °C; concentration(ATP) 0.003 M, concentration(Coenzyme A) 0.00025 M, Km(Salicylate) 7.4e-06 ± 3e-07 M, Vmax 1.167e-08 ± 3.333e-09 mol s^-1 g^-1, Vmax/Km(Salicylate) 0.001667 l g^-1 s^-1